Complex: C3PO endoribonuclease complex
Organism: Homo sapiens
Complex Portal accession: CPX-890
Also called: C3PO complex; TSN-TRAX complex; Translin-TRAX complex; Translin-TSNAX complex
Assembly: Heterooctamer

Endoribonuclease complex which functions as the component 3 promoter of RISC (RNA-induced silencing complex). Cleaves the fragmented siRNA passenger strands and facilitates the activation of RNA-induced silencing complex (RISC), the effector complex of RNA interference (RNAi), and thus plays a role in post-transcriptional repression of gene expression through down-regulation of translation or induction of mRNA degradation.

Properties: Hetero-octamer barrel consisting of six TSN and two TSNAX subunits with a similar overall architecture as that of Translin homo-octamer. The two TSNAX subunits are located adjacently on one side of the barrel, resulting in an unusual asymmetric structural arrangement. Two TSN-TSNAX heterodimers and two TSN-TSN homodimers tetramerize side-by-side to form an asymmetric octameric barrel. The two TSNAX subunits are placed adjacently and interact with each other through their long alpha1 helices..

Gene Ontology: endoribonuclease activity (GO:0004521); siRNA binding (GO:0035197); production of siRNA involved in RNA interference (GO:0030422); endoribonuclease complex (GO:1902555); RNA-mediated post-transcriptional gene silencing (GO:0035194)

Components:
1. magnesium(2+) (CHEBI:18420)
2. TSN (Translin, UniProt Q15631), 6 copies
3. TSNAX (RNA endonuclease TRAX, UniProt Q99598), 2 copies

EC: 3.1.-.-
Reactome: R-HSA-5600681
PDB structures: 3qb5, 3pja
Evidence: physical interaction evidence used in manual assertion (ECO:0000353); intact:EBI-7635091